Regulated entity: CDC73
Type: protein
Organism: Homo sapiens
Identifier: Q6P1J9
Protein name: Parafibromin

Curated causal relations that act on it:
1. PTPN11 (Tyrosine-protein phosphatase non-receptor type 11) up-regulates the activity of CDC73 by dephosphorylation.
  Evidence (PMID 21726809; Homo sapiens): We found in this work that SHP2 dephosphorylates parafibromin and Cdc73, a component of the nuclear RNA polymerase II associated factor (PAF) complex, which can function as a tumor suppressor or oncoprotein in a context dependent manner.
2. PTK6 (Protein-tyrosine kinase 6) down-regulates the activity of CDC73 by phosphorylation.
  Evidence (PMID 27650679; Homo sapiens): PTK6 impairs the coactivator function of parafibromin. To study the functional consequence of parafibromin phosphorylation by PTK6, we examined the effect of PTK6 inhibition on Wnt signal activation.